MNXR193443: reaction in the MetaNetX namespace

Reaction: S-adenosyl-L-homocysteine + a 5'-(5'-triphosphoguanosine)-AmACA-[mRNA] = a 5'-(5'-triphosphoguanosine)-AACA-[mRNA] + S-adenosyl-L-methionine
Not balanced or not checked.
Compounds:
- S-adenosyl-L-homocysteine (MNXM1102167; chebi:57856), C14H20N6O5S, charge 0, SMILES NC1=NC=NC2=C1N=CN2[C@@H]1O[C@H](CSCC[C@H]([NH3+])C(=O)[O-])[C@@H](O)[C@H]1O
- a 5'-(5'-triphosphoguanosine)-AmACA-[mRNA] (MNXM1134341; metacycM:G5-pppAmACA-mRNAs), C50H58N23O38P7*, charge -7, SMILES [*]P(=O)([O-])O[C@H]1[C@@H](O)[C@H](N2C=NC3=C(N)N=CN=C32)O[C@@H]1COP(=O)([O-])O[C@H]1[C@@H](O)[C@H](N2C=CC(N)=NC2=O)O[C@@H]1COP(=O)([O-])O[C@H]1[C@@H](O)[C@H](N2C=NC3=C(N)N=CN=C32)O[C@@H]1COP(=O)([O-])O[C@H]1[C@@H](OC)[C@H](N2C=NC3=C(N)N=CN=C32)O[C@@H]1COP(=O)([O-])OP(=O)([O-])OP(=O)([O-])OC[C@H]1O[C@@H](N2C=NC3=C2N=C(N)NC3=O)[C@H](O)[C@@H]1O
- a 5'-(5'-triphosphoguanosine)-AACA-[mRNA] (MNXM1134342; metacycM:G5pppAACA-mRNAs), C49H56N23O38P7*, charge -7, SMILES [*]P(=O)([O-])O[C@H]1[C@@H](O)[C@H](N2C=NC3=C(N)N=CN=C32)O[C@@H]1COP(=O)([O-])O[C@H]1[C@@H](O)[C@H](N2C=CC(N)=NC2=O)O[C@@H]1COP(=O)([O-])O[C@H]1[C@@H](O)[C@H](N2C=NC3=C(N)N=CN=C32)O[C@@H]1COP(=O)([O-])O[C@H]1[C@@H](O)[C@H](N2C=NC3=C(N)N=CN=C32)O[C@@H]1COP(=O)([O-])OP(=O)([O-])OP(=O)([O-])OC[C@H]1O[C@@H](N2C=NC3=C2N=C(N)NC3=O)[C@H](O)[C@@H]1O
- S-adenosyl-L-methionine (MNXM1363767; chebi:59789), C15H23N6O5S, charge 1, SMILES C[S+](CC[C@H]([NH3+])C(=O)[O-])C[C@H]1O[C@@H](N2C=NC3=C2N=CN=C3N)[C@H](O)[C@@H]1O

The same reaction in each source database:
- MetaCyc RXN-21821: S-adenosyl-L-methionine + a 5'-(5'-triphosphoguanosine)-AACA-[mRNA] => S-adenosyl-L-homocysteine + a 5'-(5'-triphosphoguanosine)-AmACA-[mRNA] + H+
